Organism: Mus musculus
Source: CORUM
Cell line: Adypocytes
Purification: coimmunoprecipitation
Reference: PMID 27468426

Subunits (3):
- Cd36 (CD36 molecule): Platelet glycoprotein 4
- Phb1 (prohibitin 1): Prohibitin
- Anxa2 (annexin A2): Annexin A2

Complex: PHB-ANX2-CD36 complex
Synonyms: Adipocytes
Functions: fatty acid transport
